Putrescine biosynthesis via agmatine pathway in Escherichia coli O127:H6 (strain E2348/69 / EPEC)

Class: Amine and polyamine biosynthesis

Sub-pathway: putrescine from agmatine
Step 1 of 1: Agmatinase, gene speB (E2348C_3189), UniProt B7UHY3, EC 3.5.3.11
  agmatine + H2O = urea + putrescine [RHEA:13929]
  Cofactors: Mn(2+)
  Evidence for the pathway: by sequence model
